Kinetic measurements of one enzymatic reaction
Homo sapiens: adenosine kinase (EC 2.7.1.20).
  - forward direction; rate law Michaelis-Menten; pH 6, 37 °C; Vmax 6.389e-09 mol s^-1 g^-1, concentration(Vidarabine) 0.001 M, concentration(ATP) 0.01 M, Km(Vidarabine) 0.0126 M
  - forward direction; rate law Michaelis-Menten; pH 7.5, 37 °C; concentration(ATP) 0.01 M, concentration(Vidarabine) 0.001 M, Km(Vidarabine) 0.00359 M, Vmax 1.917e-08 mol s^-1 g^-1
Homo sapiens: deoxycytidine kinase (EC 2.7.1.74).
  - forward direction; rate law Michaelis-Menten; pH 7.5, 37 °C; Km(Vidarabine) 0.0014 M, concentration(Vidarabine) 0.0002 to 0.004 M, Vmax 3.889e-07 mol s^-1 g^-1, concentration(ATP) 0.01 M
  - forward direction; rate law Michaelis-Menten; pH 7.5, 37 °C; Vmax 1e-08 mol s^-1 g^-1, concentration(ATP) 0.01 M, concentration(Vidarabine) 0.0002 to 0.004 M, Km(Vidarabine) 0.00164 M

Reaction: ATP + Vidarabine <-> ADP + 9-beta-D-Arabinofuranosyladenine 5'-monophosphate (SABIO-RK)